Phenylpropanoid biosynthesis in Prunus dulcis (Almond) (Amygdalus dulcis)

Class: Aromatic compound metabolism

Member: Caffeic acid 3-O-methyltransferase, gene COMT1, UniProt Q43609, EC 2.1.1.68
  (E)-caffeate + S-adenosyl-L-methionine = (E)-ferulate + S-adenosyl-L-homocysteine + H(+) [RHEA:20225]
  Function: Catalyzes the conversion of caffeic acid to ferulic acid and of 5-hydroxyferulic acid to sinapic acid. The resulting products may subsequently be converted to the corresponding alcohols that are incorporated into lignins.
